Automatic matches of the figure's words to Homo sapiens gene names (unchecked): MICE, SET, TH

Caption: A) Schematic showing the mouse adrenal gland (inset) and an adrenal chromaffin cell. SERT can exert multiple effects indicated by the red numbering. 1) SERT is expressed in the adrenal medulla (blue) but not the adrenal cortex. 5-HT is found in the adrenal gland largely due to SERT-mediated uptake. Levels of 5-HT are approximately 1/750th of epinephrine levels. 2) Following SERT-mediated uptake into chromaffin cells 5-HT is packaged into secretory vesicles by the vesicular monoamine transporter (VMAT). 3) Chromaffin cells also express 5-HT1A receptors providing for potential autocrine regulation by 5-HT. 4) SERT constrains the ability of 5-HT to recruit the 5-HT1A receptor signaling pathway. 5) The 5-HT1A receptors reduce catecholamine secretion but this does not involve the typical mechanisms used by inhibitory GPCRs that target chromaffin cell voltage-gated Ca2+ channels (VGCC), K+ channels, or Ca2+signaling. 6) Other effects of SERT and/or intracellular 5-HT are also possible. B) Known and potential effects of SERT knockout on adrenal chromaffin cells. 1) The adrenal catecholamine content is unaltered in glands from SERT-/- mice, but the 5-HT content is reduced by ≈80%. 2) 5-HT1A receptors are still present and functional, but the loss of cellular 5-HT content presumably prevents autocrine inhibition via these receptors. Conversely, other sources of 5-HT might be expected to more efficiently recruit the 5HT1A receptors as the opposing action of SERT is no longer present. 3) The sympathoadrenal response to acute restraint stress (increase in plasma epinephrine) is exaggerated in SERT knockout mice. 4) There is a failure to upregulate expression of tyrosine hydroxylase (TH) or angiotensin II (Ang II) receptors in response to acute stress in SERT knockouts. 5) The quantal size of unitary vesicular fusion events detected using carbon fiber amperometry is reduced in cells isolated from SERT-/- mice.
Paper: Serotonin and serotonin transporters in the adrenal medulla: a potential hub for modulation of the sympathetic stress response. Rebecca L. Brindley, et al. ACS Chem Neurosci. ;8(5):943-954. PMC5541362, F2
Pathway figure: Serotonin and serotonin transporters in the adrenal medulla: a potential hub for modulation of the sympathetic stress response
